Pathway figure: Wnt/Beta-catenin signaling pathway generated by Ingenuity Pathway Analysis (IPA)
Paper: A comparison of stem cell-related gene expression in the progenitor-rich limbal epithelium and the differentiating central corneal epithelium. Teresa Nieto-Miguel, et al. Mol Vis. 2011;17:2102-2117. PMC3156782, F2
Automatic matches of the figure's words to Homo sapiens gene names (unchecked): WIF1, MDM2, NLK, MYC, TCF4, AXIN2, CD44

Caption: Wnt/β-catenin signaling pathway generated by Ingenuity Pathway Analysis (IPA). The IPA depicted the genes involved, their interactions, and the cellular and metabolic reactions that constituted the pathway. Colored molecules represented genes that appeared in the data set studied. Red and green molecules were up- and down-regulated, respectively, in limbal epithelial cells. Gray molecules did not meet the user defined cutoff of 2.
